AMP biosynthesis via salvage pathway in Cereibacter sphaeroides (strain ATCC 17025 / ATH 2.4.3) (Rhodobacter sphaeroides)

Class: Purine metabolism

Sub-pathway: AMP from adenine
Step 1 of 1: Adenine phosphoribosyltransferase, gene apt (Rsph17025_0625), UniProt A4WQ67, EC 2.4.2.7
  AMP + diphosphate = 5-phospho-alpha-D-ribose 1-diphosphate + adenine [RHEA:16609]
  Location: Cytoplasm
  Evidence for the pathway: by sequence model
